Complex: GTP-Rho-Rhpn1-Ropn1 complex
Organism: Mus musculus
Source: CORUM 5.0

Subunits:
1. Rhoa
2. Rhpn1
3. Ropn1